MNXR110761: Unspecific Monooxygenase

Reaction: (5Z,8Z,11Z,14Z)-eicosatetraenoate + H(+) + O2 + NADPH = NADP(+) + 8,9-epoxy-(5Z,11Z,14Z)-eicosatrienoate + H2O
Mass and charge balanced.
Compounds:
- (5Z,8Z,11Z,14Z)-eicosatetraenoate (MNXM1107770; chebi:32395), C20H31O2, charge -1, SMILES CCCCC/C=C\C/C=C\C/C=C\C/C=C\CCCC(=O)[O-]
- H(+) (MNXM1; mnx:PROTON), H, charge 1, SMILES [H+]
- O2 (MNXM735438; chebi:15379), O2, charge 0, SMILES O=O
- NADPH (MNXM738702; chebi:57783), C21H26N7O17P3, charge -4, SMILES NC(=O)C1=CN([C@@H]2O[C@H](COP(=O)([O-])OP(=O)([O-])OC[C@H]3O[C@@H](N4C=NC5=C4N=CN=C5N)[C@H](OP(=O)([O-])[O-])[C@@H]3O)[C@@H](O)[C@H]2O)C=CC1
- NADP(+) (MNXM5; chebi:58349), C21H25N7O17P3, charge -3, SMILES NC(=O)C1=CC=C[N+]([C@@H]2O[C@H](COP(=O)([O-])OP(=O)([O-])OC[C@H]3O[C@@H](N4C=NC5=C4N=CN=C5N)[C@H](OP(=O)([O-])[O-])[C@@H]3O)[C@@H](O)[C@H]2O)=C1
- 8,9-epoxy-(5Z,11Z,14Z)-eicosatrienoate (MNXM6139; chebi:84025), C20H31O3, charge -1, SMILES CCCCC/C=C\C/C=C\CC1OC1C/C=C\CCCC(=O)[O-]
- H2O (WATER; mnx:WATER), H2O, charge 0, SMILES [H]O[H]
EC numbers: 1.14.14.-; 1.14.14.1 (unspecific monooxygenase)

The same reaction in each source database:
- BiGG HMR_0946 (Unspecific Monooxygenase): H2O H2O + Nicotinamide adenine dinucleotide phosphate + 8,9-EET = H+ + Nicotinamide adenine dinucleotide phosphate - reduced + O2 O2 + Arachidonic acid
- KEGG R07051: Arachidonate + Oxygen + NADPH + H+ <=> 8,9-EET + NADP+ + H2O
- ModelSEED rxn04857 (R07051): NADPH + O2 + H+ + Arachidonate = H2O + NADP + 8,9-EET
- VMH HMR_0946: O2 + h + Nicotinamide adenine dinucleotide phosphate - reduced + arachidonate => Water + Nicotinamide adenine dinucleotide phosphate + 8,9-EET
